Effect of the MAPK signaling pathway on MIRI
The Role of the MAPK Signaling Pathway in Cardiovascular Disease: Pathophysiological Mechanisms and Clinical Therapy. Xueyang Wang, et al. Int J Mol Sci. 2025 Mar;26(6). PMC11942496, F2

Effect of the MAPK signaling pathway on MIRI. The MAPK signaling pathway has been demonstrated to exacerbate MIRI through a range of pathophysiological mechanisms, the most common of which include the induction of ferroptosis and apoptosis in cardiomyocytes. Furthermore, the MAPK signaling pathway can directly or indirectly contribute to inflammatory responses resulting in cardiomyocyte injury. Activation of the MAPK signaling pathway also leads to upregulation of Mff, which in turn disrupts mitochondrial energetic disturbances and ultimately results in myocardial ischemia-reperfusion injury. Collectively, these pathophysiological mechanisms have the potential to exacerbate MIRI to a variable extent

Text mining of the figure suggests these Homo sapiens genes: MAPK1, MAPK3, MAPK11, MAPK12, MAPK13, MAPK14, MAPK8, MAPK9, MAPK10, MFF, EPHB2, CRK, AIMP2, GRAP2, AHSA1, POLDIP2
